# Procyclidine
KEGG compound C07378

Properties
* Formula: C19H29NO
* Exact mass: 287.2249
* Mol weight: 287.44

Comment
* Same as: D08425

Cross-references
* CAS: 77-37-2
* PubChem: 9582
* NIKKAJI: J4.199H
